Pathway figure: Network for miRNAs involved in migration and invasion of cervical cancer cells
Paper: A Comprehensive Review of Dysregulated miRNAs Involved in Cervical Cancer. Garima Sharma, et al. Curr Genomics. 2014 Aug;15(4):310-323. PMC4133953, Fig. (9)
Text mining of the figure suggests these Homo sapiens genes: PLG, MIR375, SP1, PDCD4, SMAD2, RHOA, GALNT7, MIR205, SEMA4D

Caption: Network for miRNAs involved in migration and invasion of cervical cancer cells. Legend: ↑ represents upregulation, ↓ represents downregulation, → represents unknown pathway.
